MNXR204506: reaction in the MetaNetX namespace

Reaction: PMF [side 1] + cerivastatin-M1-glucuronide [side 1] = PMF [side 2] + cerivastatin-M1-glucuronide [side 2]
Mass and charge balanced. Transport between compartments.
Compounds:
- PMF (MNXM01; mnx:PMF), H, charge 1, SMILES [H+]
- cerivastatin-M1-glucuronide (MNXM1582269; vmhM:cvm1gluc), C30H36FNNaO11, charge -1, SMILES CC(C)C1=NC(C(C)C)=C(COC2OC(C(=O)[O-])C(O)C(O)C2O)C(C2=CC=C(F)C=C2)=C1C=CC(O)CC(O)C(=O)[O-].[Na+]

The same reaction in each source database:
- VMH CVM1GLUCt2: h [extracellular] + cerivastatin-M1-glucuronide [extracellular] => h [cytosol] + cerivastatin-M1-glucuronide [cytosol]
- VMH CVM1GLUCt2pp: h [periplasm] + cerivastatin-M1-glucuronide [periplasm] => h [cytosol] + cerivastatin-M1-glucuronide [cytosol]
